A KEGG ortholog group

Reactions catalysed:
2-Chloro-2,5-dihydro-5-oxofuran-2-acetate <=> 3-Chloro-cis,cis-muconate (R04259)
trans-2-Chloro-4-carboxymethylenebut-2-en-1,4-olide + Hydrochloric acid <=> 2,5-Dichloro-cis,cis-muconate (R05392)
2,3,5-Trichloro-cis,cis-muconate <=> 2,5-Dichloro-carboxymethylenebut-2-en-4-olide + Hydrochloric acid (R06834)
2-Chloro-cis,cis-muconate <=> trans-4-Carboxymethylenebut-2-en-4-olide + Hydrochloric acid (R06840)
2-Fluoro-cis,cis-muconate <=> 5-Fluoromuconolactone (R08119)
Tetrachloro-cis,cis-muconate <=> 2,3,5-Trichlorodienelactone + Hydrochloric acid (R09135)
3,5-Dichloro-2-methylmuconate <=> 3,5-Dichloro-2-methylmuconolactone (R09215)
3,5-Dichloro-2-methylmuconolactone <=> 3-Chloro-2-methyldienelactone + Hydrochloric acid (R09217)
3,5-Dichloro-2-methylmuconate <=> 2-Chloro-5-methyl-cis-dienelactone + Hydrochloric acid (R09221)

Pathways:
Chlorocyclohexane and chlorobenzene degradation (map00361)
Fluorobenzoate degradation (map00364)
Toluene degradation (map00623)
Metabolic pathways (map01100)
Microbial metabolism in diverse environments (map01120)

Functional classification:
Enzymes > 5. Isomerases > 5.5  Intramolecular lyases > 5.5.1  Intramolecular lyases (only sub-subclass identified to date) > 5.5.1.7  this ortholog

This ortholog is chloromuconate cycloisomerase.
KEGG ortholog K01860
EC: 5.5.1.7

Cross-references:
GO: 0018850

References:
Kajander T et al. The structure of Pseudomonas P51 Cl-muconate lactonizing enzyme: co-evolution of structure and dynamics with the dehalogenation function. Protein Sci 12:1855-64 (2003) doi:10.1110/ps.0388503
